(1'S, 2S)-4-amino-N-(1'-carbamoyl-2'-phenylethyl)-2-(4''-methyl-1''-naphthalenesulfonylamino)butanamide
Mus musculus, Comparative Toxicogenomics Database, MeSH C499293

Interactions in context:
- SSTR4 results in increased susceptibility to (1'S, 2S)-4-amino-N-(1'-carbamoyl-2'-phenylethyl)-2-(4''-methyl-1''-naphthalenesulfonylamino)butanamide (PMID 19622729)
